Reaction: CO2 (MNXM13) + S-Methyl propanethioate (MNXM727956) = H(+) (MNXM1) + 4-methylsulfanyl-2-oxobutanoate (MNXM276)
Mass and charge balanced.
Compounds:
- CO2 (MNXM13; chebi:16526), CO2, charge 0, SMILES O=C=O
- S-Methyl propanethioate (MNXM727956; chebi:179441), C4H8OS, charge 0, SMILES CCC(=O)SC
- H(+) (MNXM1; mnx:PROTON), H, charge 1, SMILES [H+]
- 4-methylsulfanyl-2-oxobutanoate (MNXM276; chebi:16723), C5H7O3S, charge -1, SMILES CSCCC(=O)C(=O)[O-]

The same reaction in each source database:
- BiGG: CO2 CO2 + 3 Methylthiopropionate C4H7O2S = H+ + 4-Methyl-Thio-Oxo-Butyrate
- VMH: h + 4-methyl-thio-oxo-butyrate => Carbon dioxide + 3-methyl-thio-propionate (CAS ID: 5925-75-7)

Names: Methionine Decarboxylase

Source identifiers: BiGG METDECARc, VMH METDECARc
MetaNetX MNXR159590
